MNXR171306: reaction in the MetaNetX namespace

Reaction: O-acetyl-L-seryl-[protein] (MNXM1091062) + CoA (MNXM727276) = L-seryl-[protein] (MNXM1091328) + acetyl-CoA (MNXM1104266)
Not balanced or not checked.
Compounds:
- O-acetyl-L-seryl-[protein] (MNXM1091062; rheaG:15352)
- CoA (MNXM727276; chebi:57287), C21H32N7O16P3S, charge -4, SMILES CC(C)(COP(=O)([O-])OP(=O)([O-])OC[C@H]1O[C@@H](N2C=NC3=C2N=CN=C3N)[C@H](O)[C@@H]1OP(=O)([O-])[O-])[C@@H](O)C(=O)NCCC(=O)NCCS
- L-seryl-[protein] (MNXM1091328; rheaG:9863)
- acetyl-CoA (MNXM1104266; chebi:57288), C23H34N7O17P3S, charge -4, SMILES CC(=O)SCCNC(=O)CCNC(=O)[C@H](O)C(C)(C)COP(=O)([O-])OP(=O)([O-])OC[C@H]1O[C@@H](N2C=NC3=C2N=CN=C3N)[C@H](O)[C@@H]1OP(=O)([O-])[O-]

The same reaction in each source database:
- Rhea 59392: L-seryl-[protein] + acetyl-CoA = O-acetyl-L-seryl-[protein] + CoA
